Reaction: Reduced acceptor + demethylspheroidene = 1-hydroxyneurosporene + Acceptor
Not balanced or not checked.
Compounds:
- Reduced acceptor (MNXM1102420; sabiorkM:3063)
- demethylspheroidene (MNXM1371488; chebi:62505), C40H58O, charge 0, SMILES CC(C)=CCC/C(C)=C/CC/C(C)=C/C=C/C(C)=C/C=C/C=C(C)/C=C/C=C(C)/C=C/C=C(C)/C=C/CC(C)(C)O
- 1-hydroxyneurosporene (MNXM1364475; metacycM:CPD-11463), C40H60O, charge 0, SMILES CC(C)=CCC/C(C)=C/C=C/C(C)=C/C=C/C(C)=C/C=C/C=C(C)/C=C/C=C(\C)CC/C=C(\C)CCCC(C)(C)O
- Acceptor (MNXM8975; keggC:C00028)

The same reaction in each source database:
- SABIO-RK: Acceptor + 1-Hydroxyneurosporene = Reduced acceptor + Demethylspheroidene

Names: 1-hydroxycarotenoid 3,4-desaturase
EC numbers: 1.3.99.27 (1-hydroxycarotenoid 3,4-desaturase)
Source identifiers: SABIO-RK 15689
MetaNetX MNXR195087
